CYP3A4 homooligomer
Homo sapiens, CORUM

Oligomeization of CYP3A4 has also been shown in another study (PMID: 23651100).

Functions: endoplasmic reticulum membrane; xenobiotic catabolic process
Drugs: Using enzyme activity experiments in human liver microsomes, it was shown that both ritonavir and cobicistat were highly potent inhibitors of CYP3A4 (PMID: 28960344).
Cell line: microsomes
Purification: bioluminescence resonance energy transfer
Reference: PMID 25533469

Subunits (1):
- CYP3A4 (cytochrome P450 family 3 subfamily A member 4): Cytochrome P450 3A4
